Streptomycin biosynthesis in Pseudomonas putida
Subsystem of Nogales2020 - Genome-scale metabolic network of Pseudomonas putida (iJN1462) (BioModels BIOMD0000001093), a genome-scale metabolic model of Pseudomonas putida. It holds 6 reactions and 10 genes.
The model assigns no subsystems; reactions are grouped by the KEGG pathway of their KEGG reaction, so a group may be only a fragment of its pathway.

- DTTP + D-Glucose 1-phosphate + H+ => DTDPglucose + Diphosphate in the cytosol. Glucose-1-phosphate thymidylyltransferase (EC 2.7.7.24), encoded by rfbA [PP_1783].
- DTDPglucose => DTDP-4-dehydro-6-deoxy-D-glucose + H2O in the cytosol. DTDPglucose 4,6-dehydratase (EC 4.2.1.46), encoded by rffG [PP_1785].
- DTDP-4-dehydro-6-deoxy-D-glucose => DTDP-4-dehydro-6-deoxy-L-mannose in the cytosol. DTDP-4-dehydrorhamnose 3,5-epimerase (EC 5.1.3.13), encoded by rmlC [PP_0265] or rfbC [PP_1782].
- DTDP-4-dehydro-6-deoxy-L-mannose + H+ + NADPH => DTDP-L-rhamnose + NADP+ in the cytosol. DTDP-4-dehydrorhamnose reductase (EC 1.1.1.133), encoded by rfbD [PP_1784] or PP_0500.
- ATP + D-Glucose => ADP + D-Glucose 6-phosphate + H+ in the cytosol. Hexokinase (D-glucose:ATP) (EC 2.7.1.1, 2.7.1.2), encoded by glk [PP_1011].
- D-Glucose 1-phosphate <=> D-Glucose 6-phosphate in the cytosol. Phosphoglucomutase (EC 5.4.2.2, 5.4.2.8, 5.4.2.5), encoded by cpsG [PP_1777] or algC [PP_5288] or pgm [PP_3578].